# Betabaculovirus alkaline exonuclease
KEGG ortholog K27361
